3-hydroxyacyl-CoA dehydrogenase type-2 (HSD17B10, UniProt Q99714)

Organism: Homo sapiens
EC: 1.1.1.35; 1.1.1.51; 1.1.1.178
Copies in the complex: 4

Function:
Functions in mitochondrial tRNA maturation. Part of mitochondrial ribonuclease P, an enzyme composed of MRPP1/TRMT10C, MRPP2/HSD17B10 and MRPP3/KIAA0391, which cleaves tRNA molecules in their 5'-ends. By interacting with intracellular amyloid-beta, it may contribute to the neuronal dysfunction associated with Alzheimer disease (AD).

Reactions catalysed:
3-Hydroxybutyryl-CoA + NAD => Acetoacetyl-CoA + NADH + Hydrogen Ion
3-Hydroxyhexanoyl-CoA + NAD <=> 3-Oxohexanoyl-CoA + NADH + Hydrogen Ion
3-Hydroxyoctanoyl-CoA + NAD <=> 3-Oxooctanoyl-CoA + Hydrogen Ion + NADH
3-Hydroxydecanoyl-CoA + NAD <=> 3-Oxodecanoyl-CoA + Hydrogen Ion + NADH
3-Hydroxydodecanoyl-CoA + NAD <=> 3-Oxododecanoyl-CoA + NADH + Hydrogen Ion
2-Methyl-3-hydroxybutyryl-CoA + NAD <=> 2-Methylacetoacetyl-CoA + NADH
3-Hydroxyvalproic acid CoA + NADH => 3-oxo-Valproic acid CoA + NAD